(14S,15R)-epoxy-(5Z,8Z,11Z)-eicosatrienoate (cpd37327) in ModelSEED biochemistry

formula C20H31O3, charge -1; SMILES CCCCC[C@H]1O[C@H]1C/C=C\C/C=C\C/C=C\CCCC(=O)[O-]; InChIKey JBSCUHKPLGKXKH-KZTFMOQPSA-M

Synonyms: (14S,15R)-EpETrE(1-); (14S,15R)-epoxy-(5Z,8Z,11Z)-icosatrienoate; (5Z,8Z,11Z)-13-[(2S,3R)-3-pentyloxiran-2-yl]trideca-5,8,11-trienoate

ChEBI 131964

Formed in:
- O2 + Arachidonate + reduced [NADPH--hemoprotein reductase] <=> H2O + H+ + (14S,15R)-epoxy-(5Z,8Z,11Z)-eicosatrienoate + oxidized [NADPH--hemoprotein reductase] (rxn52847)
Consumed in:
- O2 + (14S,15R)-epoxy-(5Z,8Z,11Z)-eicosatrienoate => (12S)-hydroperoxy-(14S,15R)-epoxy-(5Z,8Z,10E)-eicosatrienoate (rxn52928)
- O2 + (14S,15R)-epoxy-(5Z,8Z,11Z)-eicosatrienoate => (8S)-hydroperoxy-(14S,15R)-epoxy-(5Z,9E,11Z)-eicosatrienoate (rxn52929)
- H2O + (14S,15R)-epoxy-(5Z,8Z,11Z)-eicosatrienoate <=> (14R,15R)-dihydroxy-(5Z,8Z,11Z)-eicosatrienoate (rxn53614)
- H2O + (14S,15R)-epoxy-(5Z,8Z,11Z)-eicosatrienoate <=> (14S,15S)-dihydroxy-(5Z,8Z,11Z)-eicosatrienoate (rxn53615)